Reaction: NADH + (1S,4S)-camphor + H(+) = (-)-borneol + NAD(+)
Mass and charge balanced.

The same reaction in each source database:
- MetaCyc: (-)-borneol + NAD+ => (S)-camphor + NADH + H+
- ModelSEED: NAD + (-)-Borneol = NADH + H+ + (-)-Camphor

Names: (-)-borneol:NAD+ oxidoreductase; (-)-borneol dehydrogenase
EC numbers: 1.1.1.227 ((-)-borneol dehydrogenase)
Source identifiers: MetaCyc --BORNEOL-DEHYDROGENASE-RXN, ModelSEED rxn39372
MetaNetX MNXR197857
